Caption: Pyruvate recycling through malic enzyme or PEPCK (Vrecyc) and glutamate oxidation and cycling into the astroglial TCA cycle (Vgluox). Combined with lactate transfer to neurons, these pathways could potentially alter the13C distribution into brain glutamate and glutamine described in Figure . However, it can be calculated that these fluxes do not contribute significantly to glutamate and glutamine C4 labeling during an infusion of [2-13C] acetate.VPDHg, Glial pyruvate dehydrogenase flux; VPDHn, neuronal pyruvate dehydrogenase flux;VPCg, glial pyruvate carboxylase flux (Vana =Veff =VPCg −Vrecyc);Veffluxlac, lactate efflux from the brain.
Paper: Astroglial Contribution to Brain Energy Metabolism in Humans Revealed by 13C Nuclear Magnetic Resonance Spectroscopy: Elucidation of the Dominant Pathway for Neurotransmitter Glutamate Repletion and Measurement of Astrocytic Oxidative Metabolism. Vincent Lebon, et al. J Neurosci. 2002 Mar 1;22(5):1523-1531. PMC2995528, F5
Pathway figure: Pyruvate recycling through malic enzyme or PEPCK (Vrecyc) and glutamate oxidation and cycling into the astroglial TCA cycle (Vgluox)
